MNXR148069: 2,5-Diaminopentanoate:2-oxoglutarate aminotransferase

Reaction: 2-oxoglutarate (MNXM1368744) + H(+) (MNXM1) + ornithine (MNXM741174) = 5-amino-2-oxopentanoate (MNXM1714) + L-glutamate (MNXM741173)
Mass and charge balanced.

The same reaction in each source database:
- ModelSEED rxn39386 (2,5-Diaminopentanoate:2-oxoglutarate aminotransferase): 2-Oxoglutarate + Ornithine = L-Glutamate + 2-Oxo-5-aminovalerate
